BioModels MODEL2021747594: Ma2007_HumanMetabol_wEnergy (part 11 of 13)

Publication: PMID 17882155

1790. RE3478: Acetyl-CoA + AMP + CoA + H2O2 + NADH + Pyrophosphate + H+ + 11-dehydro-2,3-dinor-TXB2 => ATP + CoA + H2O + NAD+ + Oxygen + 11-dehydrothromboxane B2
1791. RE3483: NAD+ + Alprostadil <=> NADH + H+ + 15-oxo-PGE1
1792. RE3569: Oxygen + (8Z,11Z,14Z)-eicosatrienoic acid => 15-hydroperoxyeicosa-8Z,11Z,13E-trienoate
1793. RE3571: Oxygen + (8Z,11Z,14Z)-eicosatrienoic acid => prostaglandin G1
1794. RE3570: H+ + 15-hydroperoxyeicosa-8Z,11Z,13E-trienoate <=> H2O + 15-hydroxy-(8Z,11Z,13E)-eicosatrienoate
1795. RE3588: Reduced acceptor + prostaglandin G1 <=> Acceptor + H2O + prostaglandin H1
1796. RE3587: prostaglandin H1 <=> Alprostadil
1797. RE3484: NADH + H+ + 15-oxo-PGE1 <=> NAD+ + 13,14-dihydro-15-oxo-PGE1
1798. RE3482: NADH + H+ + 13,14-dihydro-15-oxo-PGE1 <=> NAD+ + 13,14-dihydro-PGE1
1799. R05925: UDP-D-xylose + Protein serine => UDP + O-beta-D-Xylosylprotein
1800. R05926: UDP-D-galactose + O-beta-D-Xylosylprotein => UDP + (Gal)1 (Xyl)1 (Ser)1
1801. R04607: UDPglucuronate + 3-beta-D-Galactosyl-4-beta-D-galactosyl-O-beta-D-xylosylprotein => UDP + 3-beta-D-Glucuronosyl-3-beta-D-galactosyl-4-beta-D-galactosyl-O-
1802. R07397: UDP-N-acetyl-D-glucosamine + 3-beta-D-Glucuronosyl-3-beta-D-galactosyl-4-beta-D-galactosyl-O- => UDP + (Gal)2 (GlcA)1 (GlcNAc)1 (Xyl)1 (Ser)1
1803. R05929: UDP-N-acetyl-D-galactosamine + 3-beta-D-Glucuronosyl-3-beta-D-galactosyl-4-beta-D-galactosyl-O- => UDP + (Gal)2 (GalNAc)1 (GlcA)1 (Xyl)1 (Ser)1
1804. R05935: UDPglucuronate + (Gal)2 (GlcA)1 (GlcNAc)1 (Xyl)1 (Ser)1 => UDP + (Gal)2 (GlcA)2 (GlcNAc)1 (Xyl)1 (Ser)1
1805. RN0004: UDP-N-acetyl-D-galactosamine + IdoAbeta-1-3GalNAcbeta-1-4GlcAbeta-1-3Galbeta-1-3Galbeta-1-4Xylbeta-1-Ser-peptide => UDP + GalNAcbeta-1-4IdoAbeta-1-3GalNAcbeta-1-4GlcAbeta-1-3Galbeta-1-3Galbeta-1-4Xylbeta-1-Ser-peptide
1806. RN0005: UDPglucuronate + GalNAcbeta-1-4IdoAbeta-1-3GalNAcbeta-1-4GlcAbeta-1-3Galbeta-1-3Galbeta-1-4Xylbeta-1-Ser-peptide => UDP + GlcAbeta-1-3GalNAcbeta-1-4IdoAbeta-1-3GalNAcbeta-1-4GlcAbeta-1-3Galbeta-1-3Galbeta-1-4Xylbeta-1-Ser-peptide
1807. RN0006: GlcAbeta-1-3GalNAcbeta-1-4IdoAbeta-1-3GalNAcbeta-1-4GlcAbeta-1-3Galbeta-1-3Galbeta-1-4Xylbeta-1-Ser-peptide => IdoAbeta-1-3GalNAcbeta-1-4IdoAbeta-1-3GalNAcbeta-1-4GlcAbeta-1-3Galbeta-1-3Galbeta-1-4Xylbeta-1-Ser-peptide
1808. RN0007: IdoAbeta-1-3GalNAcbeta-1-4IdoAbeta-1-3GalNAcbeta-1-4GlcAbeta-1-3Galbeta-1-3Galbeta-1-4Xylbeta-1-Ser-peptide => Dermatan sulfate
1809. R05927: UDP-D-galactose + (Gal)1 (Xyl)1 (Ser)1 => UDP + 3-beta-D-Galactosyl-4-beta-D-galactosyl-O-beta-D-xylosylprotein
1810. R05931: UDPglucuronate + (Gal)2 (GalNAc)1 (GlcA)1 (Xyl)1 (Ser)1 => UDP + (Gal)2 (GalNAc)1 (GlcA)2 (Xyl)1 (Ser)1
1811. RN0008: (Gal)2 (GalNAc)1 (GlcA)2 (Xyl)1 (Ser)1 => Chondroitin 4-sulfate
1812. RN0003: (Gal)2 (GalNAc)1 (GlcA)2 (Xyl)1 (Ser)1 => IdoAbeta-1-3GalNAcbeta-1-4GlcAbeta-1-3Galbeta-1-3Galbeta-1-4Xylbeta-1-Ser-peptide
1813. RN0009: (Gal)2 (GalNAc)1 (GlcA)2 (Xyl)1 (Ser)1 => Chondroitin sulfate C
1814. RN0010: (Gal)2 (GalNAc)1 (GlcA)2 (Xyl)1 (Ser)1 => Chondroitin sulfate D
1815. RN0011: (Gal)2 (GalNAc)1 (GlcA)2 (Xyl)1 (Ser)1 => Chondroitin sulfate E
1816. R05932: UDP-N-acetyl-D-galactosamine + (Gal)2 (GalNAc)1 (GlcA)2 (Xyl)1 (Ser)1 => UDP + (Gal)2 (GalNAc)2 (GlcA)2 (Xyl)1 (Ser)1
1817. R05936: UDP-N-acetyl-D-glucosamine + (Gal)2 (GlcA)2 (GlcNAc)1 (Xyl)1 (Ser)1 => UDP + (Gal)2 (GlcA)2 (GlcNAc)2 (Xyl)1 (Ser)1
1818. R00086: ATP + H2O => ADP + Orthophosphate
1819. R00435: ATP + RNA <=> Pyrophosphate + RNA
1820. R00089: ATP => 3',5'-Cyclic AMP + Pyrophosphate
1821. R00124: ATP + ADP <=> ADP + ATP
1822. R00122: ADP + H2O => AMP + Orthophosphate
1823. R00127: ATP + AMP => ADP
1824. R00181: AMP + H2O => IMP + NH3
1825. R00190: AMP + Pyrophosphate => Adenine + 5-Phospho-alpha-D-ribose 1-diphosphate
1826. R00183: AMP + H2O => Adenosine + Orthophosphate
1827. RE3318: GDP + Reduced glutaredoxin <=> dGDP + H2O + Oxidized glutaredoxin
1828. R00330: ATP + GDP <=> ADP + GTP
1829. R00328: GDP + H2O => GMP + Orthophosphate
1830. R00335: GTP + H2O => GDP + Orthophosphate
1831. R00430: GTP + Pyruvate => GDP + Phosphoenolpyruvate
1832. R00441: GTP + RNA <=> Pyrophosphate + RNA
1833. R00426: GTP + H2O => GMP + Pyrophosphate
1834. R00434: GTP => 3',5'-Cyclic GMP + Pyrophosphate
1835. R00437: RNA + Orthophosphate <=> RNA + ADP
1836. R00439: RNA + Orthophosphate <=> RNA + GDP
1837. R00719: ITP + H2O => IDP + Orthophosphate
1838. R00720: ITP + H2O => IMP + Pyrophosphate
1839. R00722: ATP + IDP <=> ADP + ITP
1840. R00961: IDP + H2O => IMP + Orthophosphate
1841. R01135: GTP + IMP + L-Aspartate => GDP + Orthophosphate + N6-(1,2-Dicarboxyethyl)-AMP
1842. R01134: IMP + NH3 + NADP+ => GMP + NADPH + H+
1843. R01132: IMP + Pyrophosphate => Hypoxanthine + 5-Phospho-alpha-D-ribose 1-diphosphate
1844. R01126: IMP + H2O => Inosine + Orthophosphate
1845. R01130: IMP + NAD+ + H2O <=> Xanthosine 5'-phosphate + NADH + H+
1846. R01127: IMP + H2O <=> 1-(5'-Phosphoribosyl)-5-formamido-4-imidazolecarboxamide
1847. R00375: dATP + DNA <=> Pyrophosphate + DNA
1848. R01138: dATP + Pyruvate => dADP + Phosphoenolpyruvate
1849. R00332: ATP + GMP => ADP + GDP
1850. R01229: GMP + Pyrophosphate => Guanine + 5-Phospho-alpha-D-ribose 1-diphosphate
1851. R01227: GMP + H2O => Guanosine + Orthophosphate
1852. R00333: Nucleoside triphosphate + AMP => GDP + ADP
1853. R02017: dADP + Oxidized thioredoxin + H2O <=> Thioredoxin + ADP
1854. R01137: ATP + dADP <=> ADP + dATP
1855. R00185: ATP + Adenosine => ADP + AMP
1856. R01561: Adenosine + Orthophosphate <=> Adenine + alpha-D-Ribose 1-phosphate
1857. R01560: Adenosine + H2O => Inosine + NH3
1858. R04325: 10-Formyltetrahydrofolate + 5'-Phosphoribosylglycinamide => Tetrahydrofolate + 5'-Phosphoribosyl-N-formylglycinamide
1859. R04560: 10-Formyltetrahydrofolate + 1-(5'-Phosphoribosyl)-5-amino-4-imidazolecarboxamide => Tetrahydrofolate + 1-(5'-Phosphoribosyl)-5-formamido-4-imidazolecarboxamide
1860. R01676: Guanine + H2O => Xanthine + NH3
1861. R01768: Hypoxanthine + NAD+ + H2O <=> Xanthine + NADH
1862. R01769: Hypoxanthine + Oxygen + H2O => Xanthine + H2O2
1863. R00376: dGTP + DNA <=> Pyrophosphate + DNA
1864. R01858: dGTP + Pyruvate => dGDP + Phosphoenolpyruvate
1865. R01855: dGTP + H2O => dGMP + Pyrophosphate
1866. R01770: Inosine + H2O => Hypoxanthine + D-Ribose
1867. R01863: Inosine + Orthophosphate <=> Hypoxanthine + alpha-D-Ribose 1-phosphate
1868. R01969: Deoxyguanosine + Orthophosphate <=> Guanine + 2-Deoxy-D-ribose 1-phosphate
1869. R01967: ATP + Deoxyguanosine => ADP + dGMP
1870. R01547: ATP + dAMP => ADP + dADP
1871. R02088: dAMP + H2O => Deoxyadenosine + Orthophosphate
1872. R01857: ATP + dGDP <=> ADP + dGTP
1873. R02019: dGDP + Oxidized thioredoxin + H2O <=> GDP + Thioredoxin
1874. R01968: dGMP + H2O => Deoxyguanosine + Orthophosphate
1875. R02090: ATP + dGMP => ADP + dGDP
1876. RE2604: H+ + Urate + hydroxyl radical <=> Allantoate + CO2
1877. R02106: Urate + Oxygen + H2O => 5-Hydroxyisourate + H2O2
1878. RE2888: H2O2 + H+ + Urate <=> alloxan + Urea
1879. RE2591: Urate + hydroxyl radical <=> H2O + urate radical
1880. R02103: Xanthine + NAD+ + H2O <=> Urate + NADH
1881. R02107: Xanthine + H2O + Oxygen => Urate + H2O2
1882. R02147: Guanosine + Orthophosphate => Guanine + alpha-D-Ribose 1-phosphate
1883. R02422: Allantoate + H2O => (-)-Ureidoglycolate + Urea
1884. R02557: Deoxyadenosine + Orthophosphate <=> Adenine + 2-Deoxy-D-ribose 1-phosphate
1885. R02556: Deoxyadenosine + H2O => Deoxyinosine + NH3
1886. R00191: 3',5'-Cyclic AMP + H2O => AMP
1887. R01231: ATP + Xanthosine 5'-phosphate + L-Glutamine + H2O => AMP + Pyrophosphate + GMP + L-Glutamate
1888. R01230: ATP + Xanthosine 5'-phosphate + NH3 => AMP + Pyrophosphate + GMP
1889. R02142: Xanthosine 5'-phosphate + Pyrophosphate => Xanthine + 5-Phospho-alpha-D-ribose 1-diphosphate
1890. R02719: Xanthosine 5'-phosphate + H2O => Xanthosine + Orthophosphate
1891. R02720: XTP + H2O => Xanthosine 5'-phosphate + Pyrophosphate
1892. R01234: 3',5'-Cyclic GMP + H2O => GMP
1893. R00184: P1,P4-Bis(5'-adenosyl) tetraphosphate + H2O => ATP + AMP
1894. R01232: P1,P4-Bis(5'-guanosyl) tetraphosphate + H2O => GTP + GMP
1895. R03530: ATP + dIDP <=> ADP + dITP
1896. R03531: dITP + H2O => 2'-Deoxyinosine 5'-phosphate + Orthophosphate
1897. RE2813: H2O + Allantoin <=> Allantoate + H+
1898. R02297: Xanthosine + Orthophosphate <=> Xanthine + alpha-D-Ribose 1-phosphate
1899. R01072: 5-Phosphoribosylamine + Pyrophosphate + L-Glutamate => L-Glutamine + 5-Phospho-alpha-D-ribose 1-diphosphate + H2O
1900. R04144: ATP + 5-Phosphoribosylamine + Glycine => ADP + Orthophosphate + 5'-Phosphoribosylglycinamide
1901. R01083: N6-(1,2-Dicarboxyethyl)-AMP <=> Fumarate + AMP
1902. R04463: ATP + 5'-Phosphoribosyl-N-formylglycinamide + L-Glutamine + H2O => ADP + Orthophosphate + 2-(Formamido)-N1-(5'-phosphoribosyl)acetamidine + L-Glutamate
1903. R02805: P1,P4-Bis(5'-xanthosyl) tetraphosphate + H2O => XTP + Xanthosine 5'-phosphate
1904. R04208: ATP + 2-(Formamido)-N1-(5'-phosphoribosyl)acetamidine => ADP + Orthophosphate + Aminoimidazole ribotide
1905. R04378: 1-(5'-Phosphoribosyl)-5-amino-4-imidazolecarboxamide + Pyrophosphate => 5-Amino-4-imidazolecarboxyamide + 5-Phospho-alpha-D-ribose 1-diphosphate
1906. R04209: 1-(5-Phospho-D-ribosyl)-5-amino-4-imidazolecarboxylate <=> Aminoimidazole ribotide + CO2
1907. R04591: ATP + 1-(5-Phospho-D-ribosyl)-5-amino-4-imidazolecarboxylate + L-Aspartate => ADP + Orthophosphate + 1-(5'-Phosphoribosyl)-5-amino-4-(N-succinocarboxamide)-imidazole
1908. R04559: 1-(5'-Phosphoribosyl)-5-amino-4-(N-succinocarboxamide)-imidazole <=> Fumarate + 1-(5'-Phosphoribosyl)-5-amino-4-imidazolecarboxamide
1909. R02748: Deoxyinosine + Orthophosphate <=> Hypoxanthine + 2-Deoxy-D-ribose 1-phosphate
1910. R00187: P1,P3-Bis(5'-adenosyl) triphosphate + H2O => ADP + AMP
1911. RE3196: ADP + Reduced glutaredoxin <=> dADP + H2O + Oxidized glutaredoxin
1912. RE3352: H2O + H+ + 5-Hydroxyisourate <=> CO2 + Allantoin
1913. RE2605: Ascorbate + urate radical <=> Urate + Monodehydroascorbate
1914. RE3485: Oxygen + timnodonate => 5-hydroperoxy-EPA
1915. RE3487: Oxygen + timnodonate => 15(S)-hydroperoxy-EPE
1916. RE3497: Oxygen + Reduced acceptor + timnodonate => Acceptor + H2O + PGH3
1917. RE3505: Oxygen + Reduced acceptor + timnodonate => Acceptor + H2O + 11R-HEPE
1918. RE3504: Oxygen + Reduced acceptor + timnodonate => Acceptor + H2O + 18R-HEPE
1919. RE3488: Oxygen + timnodonate => 15(R)-hydroperoxy-EPE
1920. RE3486: 5-hydroperoxy-EPA <=> H2O + leukotriene A5
1921. RE3493: H+ + 5-hydroperoxy-EPA <=> H2O + 5-HEPE
1922. RE3491: H2O + leukotriene A5 <=> leukotriene B5
1923. RE3492: H2O + leukotriene A5 <=> 5,12-dihydroxy-6E-LTB5
1924. RE3495: Glutathione + leukotriene A5 <=> leukotriene C5
1925. RE3490: H+ + 15(S)-hydroperoxy-EPE <=> H2O + 15(S)-HEPE
1926. RE3498: Oxygen + 15(R)-HEPE => H2O + 5(S),6(S)-epoxy-15(R)-HEPE
1927. RE3506: NADPH + Oxygen + H+ + leukotriene B5 => H2O + NADP+ + 20-hydroxy-leukotriene B5
1928. RE3502: NADP+ + 5-HEPE <=> NADPH + H+ + 5-oxo-EPE
1929. RE3494: H2O + leukotriene C5 <=> L-Glutamate + leukotriene D5
1930. RE3496: PGH3 <=> Prostaglandin E3
1931. RE3503: Oxygen + 18R-HEPE => H2O + 5,6-epoxy,18R-HEPE
1932. RE3489: Reduced acceptor + 15(R)-hydroperoxy-EPE <=> Acceptor + H2O + 15(R)-HEPE
1933. RE3501: H2O + 5(S),6(S)-epoxy-15(R)-HEPE <=> 15-epi-lipoxin A5
1934. RE3500: H2O + 5(S),6(S)-epoxy-15(R)-HEPE <=> 15-epi-lipoxin B5
1935. RE3499: H2O + 5,6-epoxy,18R-HEPE <=> 5,12,18R-TriHEPE
1936. R00156: ATP + UDP <=> ADP + UTP
1937. R00155: UDP + H2O => UMP + Orthophosphate
1938. R00287: UDPglucose + H2O => UMP + D-Glucose 1-phosphate
1939. R00438: RNA + Orthophosphate <=> RNA + UDP
1940. R00440: RNA + Orthophosphate <=> RNA + CDP
1941. R00512: ATP + CMP => ADP + CDP
1942. R00511: CMP + H2O => Cytidine + Orthophosphate
1943. R00442: CTP + RNA <=> Pyrophosphate + RNA
1944. R00569: CTP + H2O => CDP + Orthophosphate
1945. R00575: ATP + L-Glutamine + HCO3- + H2O => ADP + Orthophosphate + L-Glutamate + Carbamoyl phosphate
1946. R00157: UTP + AMP => UDP + ADP
1947. R00159: UTP + H2O => UDP + Orthophosphate
1948. R00659: UTP + Pyruvate => UDP + Phosphoenolpyruvate
1949. R00443: UTP + RNA <=> Pyrophosphate + RNA
1950. R00571: ATP + UTP + NH3 => ADP + Orthophosphate + CTP
1951. R00573: ATP + UTP + L-Glutamine + H2O => ADP + Orthophosphate + CTP + L-Glutamate
1952. R00662: UTP + H2O => UMP + Pyrophosphate
1953. RE0456: UTP + Thioredoxin <=> dUTP + H2O + Oxidized thioredoxin
1954. R00158: ATP + UMP => ADP + UDP
1955. R00966: UMP + Pyrophosphate => Uracil + 5-Phospho-alpha-D-ribose 1-diphosphate
1956. R00963: UMP + H2O => Uridine + Orthophosphate
1957. R01055: Uracil + D-Ribose 5-phosphate => Pseudouridine 5'-phosphate + H2O
1958. R00514: CDP + H2O => CMP + Orthophosphate
1959. R00570: ATP + CDP <=> ADP + CTP
1960. RE1580: CDP + Reduced glutaredoxin <=> dCDP + H2O + Oxidized glutaredoxin
1961. R01397: Carbamoyl phosphate + L-Aspartate => Orthophosphate + N-Carbamoyl-L-aspartate
1962. R01570: Thymidine + Orthophosphate => Thymine + 2-Deoxy-D-ribose 1-phosphate
1963. R01567: ATP + Thymidine => ADP + dTMP
1964. R01663: dCMP + H2O => dUMP + NH3
1965. R01665: ATP + dCMP => ADP + dCDP
1966. R01664: dCMP + H2O => Deoxycytidine + Orthophosphate
1967. R00964: ATP + Uridine => ADP + UMP
1968. R00967: UTP + Uridine => UDP + UMP
1969. R00968: GTP + Uridine => GDP + UMP
1970. R00970: ITP + Uridine => IDP + UMP
1971. R01549: dATP + Uridine => dADP + UMP
1972. R01880: dGTP + Uridine => dGDP + UMP
1973. R02097: dTTP + Uridine => dTDP + UMP
1974. R02327: dCTP + Uridine => dCDP + UMP
1975. R02332: dUTP + Uridine => dUDP + UMP
1976. R01876: Uridine + Orthophosphate <=> Uracil + alpha-D-Ribose 1-phosphate
1977. R01867: (S)-Dihydroorotate + Oxygen => Orotate + H2O2
1978. R01993: (S)-Dihydroorotate + H2O <=> N-Carbamoyl-L-aspartate
1979. R02016: Thioredoxin + NADP+ <=> Oxidized thioredoxin + NADPH + H+
1980. R02092: dTDP + H2O => dTMP + Orthophosphate
1981. R02093: ATP + dTDP => ADP + dTTP
1982. RE0453: dATP + dTDP <=> dADP + dTTP
1983. RE2954: dTDP + Phosphoenolpyruvate + H+ <=> dTTP + Pyruvate
1984. R01569: dTMP + H2O => Thymidine + Orthophosphate
1985. R02094: ATP + dTMP => ADP + dTDP
1986. RE0452: dATP + dTMP <=> dADP + dTDP
1987. R02101: dUMP + 5,10-Methylenetetrahydrofolate <=> Dihydrofolate + dTMP
1988. R02098: ATP + dUMP => ADP + dUDP
1989. R00978: 5,6-Dihydrouracil + NADP+ <=> Uracil + NADPH + H+
1990. R02269: 5,6-Dihydrouracil + H2O <=> 3-Ureidopropionate
1991. R00377: dCTP + DNA <=> Pyrophosphate + DNA
1992. R00378: dTTP + DNA <=> Pyrophosphate + DNA
1993. R02095: dTTP + H2O => dTDP + Orthophosphate
1994. R02100: dUTP + H2O => dUMP + Pyrophosphate
1995. R00513: ATP + Cytidine => ADP + CMP
1996. R00516: UTP + Cytidine => UDP + CMP
1997. R00517: GTP + Cytidine => GDP + CMP
1998. R00962: ITP + Cytidine => IDP + CMP
1999. R01548: dATP + Cytidine => dADP + CMP
2000. R02091: dGTP + Cytidine => dGDP + CMP
2001. R02096: dTTP + Cytidine => dTDP + CMP
2002. R02371: dCTP + Cytidine => dCDP + CMP
2003. R02372: dUTP + Cytidine => dUDP + CMP
2004. R01878: Cytidine + H2O => Uridine + NH3
2005. R02483: Deoxyuridine + Orthophosphate => Uracil + 2-Deoxy-D-ribose 1-phosphate
2006. R02099: ATP + Deoxyuridine => ADP + dUMP
2007. RE1530: dGTP + Deoxyuridine <=> dGDP + dUMP + H+
2008. R02024: dCDP + Oxidized thioredoxin + H2O <=> Thioredoxin + CDP
2009. R02326: ATP + dCDP <=> ADP + dCTP
2010. RE2967: dCDP + Phosphoenolpyruvate + H+ <=> dCTP + Pyruvate
2011. R01666: ATP + Deoxycytidine => ADP + dCMP
2012. R02485: Deoxycytidine + H2O => Deoxyuridine + NH3
2013. R01415: 5,6-Dihydrothymine + NADP+ <=> Thymine + NADPH + H+
2014. R03055: 5,6-Dihydrothymine + H2O <=> 3-Ureidoisobutyrate
2015. R00965: Orotidine 5'-phosphate => UMP + CO2
2016. R01870: Orotidine 5'-phosphate + Pyrophosphate => Orotate + 5-Phospho-alpha-D-ribose 1-diphosphate
2017. R02018: dUDP + Oxidized thioredoxin + H2O <=> Thioredoxin + UDP
2018. R02331: ATP + dUDP <=> ADP + dUTP
2019. R00905: 3-Ureidopropionate + H2O => beta-Alanine + CO2 + NH3
2020. R04666: 3-Ureidoisobutyrate + H2O => 3-Aminoisobutanoate + CO2 + NH3
2021. R00969: P1,P4-Bis(5'-uridyl) tetraphosphate + H2O => UTP + UMP
2022. RE1515: UDP + Reduced glutaredoxin <=> dUDP + H2O + Oxidized glutaredoxin
2023. R01177: Acetyl-CoA + Butanoyl-CoA <=> CoA + 3-Oxohexanoyl-CoA
2024. R01274: Palmitoyl-CoA + H2O => CoA + Hexadecanoic acid
2025. R01923: Palmitoyl-CoA + L-Carnitine => CoA + L-Palmitoylcarnitine
2026. R01278: Palmitoyl-CoA + NADP+ <=> trans-Hexadec-2-enoyl-CoA + NADPH + H+
2027. R01279: Palmitoyl-CoA + FAD => trans-Hexadec-2-enoyl-CoA + FADH2
2028. R02487: Glutaryl-CoA + FAD => FADH2 + Crotonoyl-CoA + CO2
2029. R03858: Lauroyl-CoA + Acetyl-CoA <=> CoA + 3-Oxotetradecanoyl-CoA
2030. R03856: Lauroyl-CoA + NADP+ <=> 2-trans-Dodecenoyl-CoA + NADPH + H+
2031. R03857: Lauroyl-CoA + FAD => 2-trans-Dodecenoyl-CoA + FADH2
2032. R03778: Octanoyl-CoA + Acetyl-CoA <=> CoA + 3-Oxodecanoyl-CoA
2033. R03776: Octanoyl-CoA + NADP+ <=> trans-Oct-2-enoyl-CoA + NADPH + H+
2034. R03777: Octanoyl-CoA + FAD => trans-Oct-2-enoyl-CoA + FADH2
2035. R03991: Tetradecanoyl-CoA + Acetyl-CoA <=> CoA + 3-Oxopalmitoyl-CoA
2036. R03989: Tetradecanoyl-CoA + NADP+ <=> trans-Tetradec-2-enoyl-CoA + NADPH + H+
2037. R03990: Tetradecanoyl-CoA + FAD => trans-Tetradec-2-enoyl-CoA + FADH2
2038. R04737: (S)-3-Hydroxyhexadecanoyl-CoA + NAD+ <=> 3-Oxopalmitoyl-CoA + NADH
2039. R04738: (S)-3-Hydroxyhexadecanoyl-CoA <=> trans-Hexadec-2-enoyl-CoA + H2O
2040. R04739: (S)-3-Hydroxytetradecanoyl-CoA + NAD+ <=> 3-Oxotetradecanoyl-CoA + NADH
2041. R04740: (S)-3-Hydroxytetradecanoyl-CoA <=> trans-Tetradec-2-enoyl-CoA + H2O
2042. R04170: (S)-3-Hydroxydodecanoyl-CoA <=> 2-trans-Dodecenoyl-CoA + H2O
2043. R04741: (S)-3-Hydroxydodecanoyl-CoA + NAD+ <=> 3-Oxododecanoyl-CoA + NADH
2044. R04743: (S)-Hydroxydecanoyl-CoA + NAD+ <=> 3-Oxodecanoyl-CoA + NADH
2045. R04744: (S)-Hydroxydecanoyl-CoA <=> trans-Dec-2-enoyl-CoA + H2O
2046. R04745: (S)-Hydroxyoctanoyl-CoA + NAD+ <=> 3-Oxooctanoyl-CoA + NADH
2047. R04746: (S)-Hydroxyoctanoyl-CoA <=> trans-Oct-2-enoyl-CoA + H2O
2048. R04748: (S)-Hydroxyhexanoyl-CoA + NAD+ <=> 3-Oxohexanoyl-CoA + NADH
2049. R04749: (S)-Hydroxyhexanoyl-CoA <=> trans-Hex-2-enoyl-CoA + H2O
2050. R04747: Hexanoyl-CoA + Acetyl-CoA <=> CoA + 3-Oxooctanoyl-CoA
2051. R04751: Hexanoyl-CoA + FAD => trans-Hex-2-enoyl-CoA + FADH2
2052. R06985: trans-Hex-2-enoyl-CoA + NADPH + H+ <=> Hexanoyl-CoA + NADP+
2053. R04742: Decanoyl-CoA + Acetyl-CoA <=> CoA + 3-Oxododecanoyl-CoA
2054. R04753: Decanoyl-CoA + NADP+ <=> trans-Dec-2-enoyl-CoA + NADPH + H+
2055. R04754: Decanoyl-CoA + FAD => trans-Dec-2-enoyl-CoA + FADH2
2056. R03595: ATP + Selenide + H2O => AMP + Selenophosphate + Orthophosphate
2057. R04773: ATP + Selenomethionine + tRNA(Met) => AMP + Pyrophosphate + Selenomethionyl-tRNA(Met)
2058. R04771: ATP + Selenomethionine + H2O => Orthophosphate + Pyrophosphate + Se-Adenosylselenomethionine
2059. RN0001: Selenomethionine + NADPH + H+ + Oxygen => Selenomethionine se-oxide + NADP+ + H2O
2060. R04928: ATP + Adenylylselenate => ADP + 3'-Phosphoadenylylselenate
2061. R03599: Selenocysteine + Reduced acceptor <=> Selenide + L-Alanine + Acceptor
2062. R04935: (5-L-Glutamyl)-peptide + Se-Methylselenocysteine <=> Peptide + gamma-Glutamyl-Se-methylselenocysteine
2063. R04936: Se-Adenosylselenohomocysteine + H2O => Adenosine + Selenohomocysteine
2064. R04929: ATP + Selenate => Pyrophosphate + Adenylylselenate
2065. RN0002: 5-Methyltetrahydrofolate + Selenohomocysteine => Tetrahydrofolate + Selenomethionine
2066. R04942: L-Serine + Selenohomocysteine => Selenocystathionine + H2O
2067. R04930: Selenocystathionine + H2O => Selenocysteine + NH3 + 2-Oxobutanoate
2068. R01123: Isopentenyl diphosphate <=> Dimethylallyl diphosphate
2069. R01451: Cholesterol + NAD+ <=> Cholesta-5,7-dien-3beta-ol + NADH + H+
2070. R01456: Cholesterol + NADP+ <=> Cholesta-5,7-dien-3beta-ol + NADPH + H+
2071. R01658: Dimethylallyl diphosphate + Isopentenyl diphosphate => Pyrophosphate + Geranyl diphosphate
2072. RE3372: Dimethylallyl diphosphate + trans,trans-Farnesyl diphosphate <=> Pyrophosphate + trans,trans,cis-geranyl-geranyl-PP
2073. RE3590: Dimethylallyl diphosphate + trans,trans,cis-geranyl-geranyl-PP <=> Pyrophosphate + Dehydrodolichol diphosphate
2074. R02003: Geranyl diphosphate + Isopentenyl diphosphate => Pyrophosphate + trans,trans-Farnesyl diphosphate
2075. RE3589: Dolichol + NADP+ <=> NADPH + H+ + dehydrodolichol
2076. R02082: (R)-Mevalonate + CoA + NADP+ <=> (S)-3-Hydroxy-3-methylglutaryl-CoA + NADPH
2077. R02245: ATP + (R)-Mevalonate => ADP + (R)-5-Phosphomevalonate
2078. R02061: trans,trans-Farnesyl diphosphate + Isopentenyl diphosphate => Pyrophosphate + Geranylgeranyl diphosphate
2079. R00702: trans,trans-Farnesyl diphosphate => Pyrophosphate + Presqualene diphosphate + H+
2080. R05555: trans,trans-Farnesyl diphosphate + Isopentenyl diphosphate <=> trans,trans,cis-Geranylgeranyl diphosphate + Pyrophosphate
2081. R02874: Squalene + Oxygen + NADPH + H+ => (S)-2,3-Epoxysqualene + NADP+ + H2O
2082. RE3182: Oxygen + H+ + Squalene + Ferrocytochrome b5 => H2O + (S)-2,3-Epoxysqualene + Ferricytochrome b5
2083. R03199: (S)-2,3-Epoxysqualene <=> Lanosterol
2084. R03245: ATP + (R)-5-Phosphomevalonate => ADP + (R)-5-Diphosphomevalonate
2085. R01121: ATP + (R)-5-Diphosphomevalonate => ADP + Orthophosphate + Isopentenyl diphosphate + CO2
2086. RE2220: Cholesta-5,7-dien-3beta-ol + NADH + Oxygen + H+ => H2O + NAD+ + 27alpha-hydroxy-7-dehydrocholesterol
2087. R03310: 5alpha-Cholest-7-en-3beta-ol + Oxygen => Cholesta-5,7-dien-3beta-ol + H2O2
2088. R03690: Lanosterol + Oxygen + NADPH + H+ => 14-Demethyllanosterol + Formate + NADP+
2089. RE2407: Lanosterol + NADPH + H+ <=> NADP+ + 24,25-Dihydrolanosterol
2090. RE3181: Lanosterol <=> H+ + 4,4-Dimethyl-5alpha-cholesta-8,14,24-trien-3beta-ol + one carbon unit
2091. RE3129: Desmosterol + NADPH + H+ <=> Cholesterol + NADP+
2092. R02872: Presqualene diphosphate + NADPH + H+ => Pyrophosphate + Squalene + NADP+
2093. R04669: 14-Demethyllanosterol + Oxygen + NADPH + H+ => Zymosterol + CO2 + H2O + NADP+
2094. R05639: 14-Demethyllanosterol + NADP+ <=> 4,4-Dimethyl-5alpha-cholesta-8,14,24-trien-3beta-ol + NADPH + H+
2095. RE3180: 24,25-Dihydrolanosterol <=> H+ + 4,4-dimethylcholesta-8(9),14-dien-3beta-ol + one carbon unit
2096. R04804: Zymosterol <=> 5alpha-Cholesta-7,24-dien-3beta-ol
2097. RE3127: Oxygen + 5alpha-Cholesta-7,24-dien-3beta-ol => H2O2 + cholesta-5,7,24-trien-3beta-ol
2098. RE3591: H2O + Dehydrodolichol diphosphate <=> Orthophosphate + dehydrodolichyl-P
2099. R05556: trans,trans,cis-Geranylgeranyl diphosphate + Isopentenyl diphosphate <=> Dehydrodolichol diphosphate + Pyrophosphate
2100. RE3134: NADPH + H+ + 4,4-dimethylcholesta-8(9),14-dien-3beta-ol <=> NADP+ + 4,4-dimethylcholesta-8(9)-en-3beta-ol
2101. RE3133: 4,4-dimethylcholesta-8(9)-en-3beta-ol <=> cholesta-8(9)-en-3beta-ol + one carbon unit
2102. RE3136: cholesta-8(9)-en-3beta-ol <=> 5alpha-Cholest-7-en-3beta-ol
2103. RE2410: NADPH + H+ + cholesta-5,7,24-trien-3beta-ol <=> Desmosterol + NADP+
2104. RE3592: H2O + dehydrodolichyl-P <=> Orthophosphate + dehydrodolichol
2105. RE0361: CoA + 2-Oxoglutarate + NAD+ <=> CO2 + NADH + Succinyl-CoA
2106. R00621: 2-Oxoglutarate + Thiamin diphosphate => 3-Carboxy-1-hydroxypropyl-ThPP + CO2
2107. R00726: ITP + Oxaloacetate => IDP + Phosphoenolpyruvate + CO2
2108. R00405: ATP + Succinate + CoA <=> ADP + Orthophosphate + Succinyl-CoA
2109. R00432: GTP + Succinate + CoA <=> GDP + Orthophosphate + Succinyl-CoA
2110. R00727: ITP + Succinate + CoA <=> IDP + Orthophosphate + Succinyl-CoA
2111. R00408: Succinate + FAD <=> FADH2 + Fumarate
2112. R00412: Succinate + Acceptor <=> Fumarate + Reduced acceptor
2113. R02164: Ubiquinone + Succinate <=> Ubiquinol + Fumarate
2114. R02570: Succinyl-CoA + Dihydrolipoamide <=> CoA + S-Succinyldihydrolipoamide
2115. R00342: (S)-Malate + NAD+ <=> Oxaloacetate + NADH + H+
2116. R01082: (S)-Malate <=> Fumarate + H2O
2117. R00351: Citrate + CoA => Acetyl-CoA + H2O + Oxaloacetate
2118. R00352: ATP + Citrate + CoA => ADP + Orthophosphate + Acetyl-CoA + Oxaloacetate
2119. R00362: Citrate <=> Acetate + Oxaloacetate
2120. R01324: Citrate <=> Isocitrate
2121. R01325: Citrate <=> cis-Aconitate + H2O
2122. R00709: Isocitrate + NAD+ => 2-Oxoglutarate + CO2 + NADH + H+
2123. R01900: Isocitrate <=> cis-Aconitate + H2O
2124. R01899: Isocitrate + NADP+ <=> Oxalosuccinate + NADPH + H+
2125. R00268: Oxalosuccinate => 2-Oxoglutarate + CO2
2126. R03316: 3-Carboxy-1-hydroxypropyl-ThPP + Lipoamide => S-Succinyldihydrolipoamide + Thiamin diphosphate
2127. RE3248: H2O + 3alpha,7alpha,12alpha-Trihydroxy-5beta-cholest-24-enoyl-CoA <=> 24(R),25(R)-varanoyl-CoA
2128. RE3247: Oxygen + 25(S)-trihydroxycoprostanoyl-CoA => H2O2 + 3alpha,7alpha,12alpha-Trihydroxy-5beta-cholest-24-enoyl-CoA
2129. RE2624: 25(S)-trihydroxycoprostanoyl-CoA <=> 25(R)-trihydroxycoprostanoyl-CoA
2130. RE3250: NAD+ + 24(R),25(R)-varanoyl-CoA <=> NADH + H+ + 24-oxo-25(R)-trihydroxycoprostanoyl-CoA
2131. RE3249: CoA + 24-oxo-25(R)-trihydroxycoprostanoyl-CoA <=> Propanoyl-CoA + Choloyl-CoA
2132. R03664: ATP + L-Tryptophan + tRNA(Trp) => AMP + Pyrophosphate + L-Tryptophanyl-tRNA(Trp)
2133. R00677: L-Tryptophan + H2O + Oxygen => Indolepyruvate + NH3 + H2O2
2134. R00685: L-Tryptophan => Tryptamine + CO2
2135. R01814: Tetrahydrobiopterin + L-Tryptophan + Oxygen => 5-Hydroxy-L-tryptophan + Dihydrobiopterin + H2O
2136. R00678: L-Tryptophan + Oxygen => Formylkynurenine
2137. RE2475: L-Tryptophan <=> H2O + beta-carboline
2138. R00987: L-Kynurenine + H2O => Anthranilate + L-Alanine
2139. R01956: L-Kynurenine + 2-Oxoglutarate <=> 4-(2-Aminophenyl)-2,4-dioxobutanoate + L-Glutamate
2140. RE1233: 2-Oxoglutarate + L-Kynurenine <=> L-Glutamate + H2O + 4-Hydroxy-2-quinolinecarboxylic acid + H+
2141. R01960: L-Kynurenine + Oxygen + NADPH + H+ => 3-Hydroxy-L-kynurenine + NADP+ + H2O
2142. RE2065: Tryptamine + Formaldehyde <=> Propanal + 1,2,3,4-tetrahydroisoquinoline
2143. RE2128: Tryptamine + Formaldehyde <=> H2O + H+ + 1,2,3,4-tetrahydro-beta-carboline
2144. R02173: Tryptamine + H2O + Oxygen => Indole-3-acetaldehyde + NH3 + H2O2
2145. R02174: S-Adenosyl-L-methionine + Tryptamine => S-Adenosyl-L-homocysteine + N-Methyltryptamine
2146. R02665: 3-Hydroxyanthranilate + Oxygen => 2-Amino-3-carboxymuconate semialdehyde
2147. R02670: 3-Hydroxyanthranilate + Oxygen => Cinnavalininate + H2O2
2148. R02678: Indole-3-acetaldehyde + NAD+ + H2O <=> Indole-3-acetate + NADH + H+
2149. R02701: 5-Hydroxy-L-tryptophan => 3-(2-Aminoethyl)-1H-indol-5-ol + CO2
2150. R02702: 5-Hydroxy-L-tryptophan + Oxygen => 5-Hydroxy-N-formylkynurenine
2151. RE2129: 3-(2-Aminoethyl)-1H-indol-5-ol + Formaldehyde <=> H2O + H+ + 6-hydroxy-1,2,3,4-tetrahydro-beta-carboline
2152. R02911: Acetyl-CoA + 3-(2-Aminoethyl)-1H-indol-5-ol => CoA + N-Acetylserotonin
2153. R02908: 3-(2-Aminoethyl)-1H-indol-5-ol + H2O + Oxygen => 5-Hydroxyindoleacetaldehyde + NH3 + H2O2
2154. R02909: 3-(2-Aminoethyl)-1H-indol-5-ol + Oxygen => Formyl-5-hydroxykynurenamine
2155. R02910: S-Adenosyl-L-methionine + 3-(2-Aminoethyl)-1H-indol-5-ol => S-Adenosyl-L-homocysteine + N-Methylserotonin
2156. RE2476: alpha-D-Mannose + L-Tryptophan <=> H2O + H+ + 1-(1,2,3,4,5-pentahydroxypent-1-yl)-1,2,3,4-tetrahydro-beta-carboline-3-carboxylate
2157. RE2133: Indole-3-acetate + S-Adenosyl-L-methionine => S-Adenosyl-L-homocysteine + methyl indole-3-acetate
2158. R03130: S-Adenosyl-L-methionine + N-Acetylserotonin => S-Adenosyl-L-homocysteine + Melatonin
2159. RE2431: N-Acetylserotonin <=> H+ + 5-sulfatoxy-N-acetylserotonin
2160. RE2439: Melatonin + O2.- <=> Formyl-N-acetyl-5-methoxykynurenamine
2161. RE2426: Melatonin + hydroxyl radical <=> H+ + 6-Hydroxymelatonin
2162. RE2601: Melatonin + hydroxyl radical <=> melatonin radical
2163. R03628: Melatonin + Oxygen => Formyl-N-acetyl-5-methoxykynurenamine
2164. R03629: Melatonin + Reduced flavoprotein + Oxygen => 6-Hydroxymelatonin + Oxidized flavoprotein + H2O
2165. R01958: Formylkynurenine + H2O => Formate + L-Kynurenine
2166. R03936: Formylkynurenine + H2O => Formylanthranilate + L-Alanine
2167. RE2594: Xanthurenic acid <=> oxoxanthurenate
2168. R03096: Indole-3-acetamide + H2O => Indole-3-acetate + NH3
2169. R02668: 3-Hydroxy-L-kynurenine + H2O <=> 3-Hydroxyanthranilate + L-Alanine
2170. RE2349: 2-Oxoglutarate + 3-Hydroxy-L-kynurenine <=> L-Glutamate + H2O + H+ + Xanthurenic acid
2171. R04171: 3-Hydroxy-L-kynurenine + 2-Oxoglutarate <=> 4-(2-Amino-3-hydroxyphenyl)-2,4-dioxobutanoate + L-Glutamate
2172. RE0549: 2-Aminomuconate semialdehyde <=> H2O + Picolinic acid + H+
2173. RE0547: 2-Amino-3-carboxymuconate semialdehyde <=> H2O + H+ + Pyridine-2,3-dicarboxylate
2174. R04323: 2-Amino-3-carboxymuconate semialdehyde => 2-Aminomuconate semialdehyde + CO2